Mevalonic acid (cpd00332) in ModelSEED biochemistry

formula C6H11O4, charge -1, mass 147.0; SMILES CC(O)(CCO)CC(=O)[O-]; InChIKey KJTLQQUUPVSXIM-ZCFIWIBFSA-M

Synonyms: (3R)-3,5-dihydroxy-3-methylpentanoate; (R)-mevalonate; (R)-Mevalonate; 3,5-Dihydroxy-3-methylvaleric acid; mevalonate

KEGG C00418; MetaCyc MEVALONATE; ChEBI 36464; BiGG mev__R

Formed in:
- Mevalonic acid [inside] <=> Mevalonic acid [outside] (rxn13122)
- H2O + mevalonolactone => H+ + Mevalonic acid (rxn59838)
Consumed in:
- 2 NAD + CoA + Mevalonic acid <=> 2 NADH + 2 H+ + HMG-CoA (rxn01500, EC 1.1.1.88)
- 2 NADP + CoA + Mevalonic acid <=> 2 NADPH + 2 H+ + HMG-CoA (rxn01501, EC 1.1.1.34)
- ATP + Mevalonic acid <=> ADP + H+ + 5-phosphomevalonate (rxn01607, EC 2.7.1.36)
- NAD + Mevalonic acid <=> NADH + H+ + Mevaldate (rxn01608, EC 1.1.1.32)
- NADP + Mevalonic acid <=> NADPH + H+ + Mevaldate (rxn01609, EC 1.1.1.33)
- UTP + Mevalonic acid <=> UDP + H+ + 5-phosphomevalonate (rxn09614)
- GTP + Mevalonic acid <=> GDP + H+ + 5-phosphomevalonate (rxn09615)
- CTP + Mevalonic acid <=> H+ + CDP + 5-phosphomevalonate (rxn09616)
- 2 NADP + 9 CoA + 2 Mevalonic acid => 2 NADPH + 27 H+ + 9 HMG-CoA (rxn31425)
- 9 ATP + 2 Mevalonic acid => 9 ADP + 11 H+ + 9 5-phosphomevalonate (rxn31430)
- ATP + Mevalonic acid <=> ADP + H+ + (R)-mevalonate 3-phosphate (rxn43975, EC 2.7.1.185)
- NAD + Mevalonic acid <=> NADH + H+ + mevaldate (rxn48818)
- NADP + Mevalonic acid <=> NADPH + H+ + mevaldate (rxn49334)